Reaction: 1,3,7-trimethylurate + Ubiquinol = caffeine + a ubiquinone + H2O
Not balanced or not checked.
Compounds:
- 1,3,7-trimethylurate (MNXM1368925; chebi:691622), C8H10N4O3, charge 0, SMILES CN1C(=O)C2=C(NC(=O)N2C)N(C)C1=O
- Ubiquinol (MNXM90307; keggC:C00390), C19H28O4, charge 0, SMILES COC1=C(OC)C(O)=C(C/C=C(\C)CCC=C(C)C)C(C)=C1O
- caffeine (MNXM680; chebi:27732), C8H10N4O2, charge 0, SMILES CN1C=NC2=C1C(=O)N(C)C(=O)N2C
- a ubiquinone (MNXM731777; chebi:16389), C14H18O4, charge 0, SMILES COC1=C(OC)C(=O)C(CC=C(C)C)=C(C)C1=O
- H2O (WATER; mnx:WATER), H2O, charge 0, SMILES [H]O[H]

The same reaction in each source database:
- KEGG: Caffeine + Ubiquinone + H2O <=> 1,3,7-Trimethyluric acid + Ubiquinol

Names: caffeine:ubiquinone oxidoreductase; caffeine dehydrogenase
EC numbers: 1.17.5.2 (caffeine dehydrogenase)
Source identifiers: KEGG R07980
MetaNetX MNXR143636
